Data on one enzyme class from the literature (BRENDA)
Reaction: L-tryptophan = 3-indoleacrylate + ammonia

Natural substrates and products:
- L-tryptophan -> 3-indoleacrylate + ammonia; Rubrivivax benzoatilyticus, Rubrivivax benzoatilyticus JA2 [Kumavath 2015]

Substrates and products:
- glycine -> ? (about 30% of the activity with L-tryptophan); Rubrivivax benzoatilyticus [Kumavath 2015]
- L-alanine -> ? (about 30% of the activity with L-tryptophan); Rubrivivax benzoatilyticus, Rubrivivax benzoatilyticus JA2 [Kumavath 2015]
- L-glutamate -> ? (about 60% of the activity with L-tryptophan); Rubrivivax benzoatilyticus [Kumavath 2015]
- L-phenylalanine -> (E)-cinnamate + NH3 (about 60% of the activity with L-tryptophan); Rubrivivax benzoatilyticus, Rubrivivax benzoatilyticus JA2 [Kumavath 2015]
- L-tryptophan -> 3-indoleacrylate + ammonia (product: 3-indoleacrylate i.e. (2E)-3-(1H-indol-3-yl)prop-2-enoate); Rubrivivax benzoatilyticus, Rubrivivax benzoatilyticus JA2 [Kumavath 2015]
- L-tyrosine -> trans-p-hydroxycinnamate + NH3 (about 30% of the activity with L-tryptophan); Rubrivivax benzoatilyticus, Rubrivivax benzoatilyticus JA2 [Kumavath 2015]

KM:
- 0.00004 mM for L-tryptophan (pH and temperature not specified in the publication); Rubrivivax benzoatilyticus [Kumavath 2015]

Subunits:
- heterotetramer; Rubrivivax benzoatilyticus [Kumavath 2015]

pH optimum:
- 7.5; Rubrivivax benzoatilyticus [Kumavath 2015]

Temperature optimum:
- 35 °C; Rubrivivax benzoatilyticus [Kumavath 2015]

Enzyme: EC 4.3.1.31: L-tryptophan ammonia lyase.
Class: Lyases > Carbon-nitrogen lyases > Ammonia-lyases
Synonyms: WAL
BRENDA pathways: phenylpropanoid biosynthesis; suberin monomers biosynthesis
KEGG pathways: Biosynthesis of secondary metabolites; Phenylalanine metabolism; Phenylpropanoid biosynthesis
MetaCyc pathways: avenanthramide biosynthesis; benzoate biosynthesis II (CoA-independent, non-beta-oxidative); cinnamoyl-CoA biosynthesis; ephedrine biosynthesis; phenylpropanoid biosynthesis, initial reactions; rosmarinic acid biosynthesis I; suberin monomers biosynthesis
Protein:
- Rubrivivax benzoatilyticus, Rubrivivax benzoatilyticus JA2 [Kumavath 2015]
Names used:
- WAL; Rubrivivax benzoatilyticus [Kumavath 2015]

References:
[Kumavath 2015] Kumavath, R.N.; Ramana ChV.; Sasikala, Ch.; Barh, D.; Kumar, A.P.; Azevedo, V. Isolation and characterization of L-tryptophan ammonia lyase from Rubrivivax benzoatilyticus strain JA2 (2015), Curr. Protein Pept. Sci., 16, 775-781.